Caption: Detailed diagram representing all elementary reactions. The used graphical convention is described Material and Methods. Activator or repressor ARFs can be represented using respectively high or low values for both the transcription rates h A and h AA. The symbol ∅ represents the empty set, introduced as usual to model degradation and constitutive expression of genes.
Paper: A Modular Analysis of the Auxin Signalling Network. Etienne Farcot, et al. PLoS One. 2015;10(3):e0122231. PMC4373724, Fig 1
Pathway figure: A Modular Analysis of the Auxin Signalling Network
